acarviostatin I03, acarviostatin II03, acarviostatin III03, acarviostatin IV03 biosynthetic gene cluster from Streptomyces coelicoflavus ZG0656 (MIBiG BGC0000804)

Organism: Streptomyces coelicoflavus ZG0656 (NCBI taxon 1120227)
Biosynthetic class: saccharide
Locus: AHGS01000039.1, positions 14922-55264
Annotation: completeness unknown, quality questionable.

Compounds
- acarviostatin I03: C37H63NO28, 969.3537 Da; SMILES C[C@@H]1[C@H]([C@@H]([C@H]([C@H](O1)O[C@@H]2[C@H](O[C@@H]([C@@H]([C@H]2O)O)O[C@@H]3[C@H](O[C@H]([C@@H]([C@H]3O)O)O[C@@H]4[C@H](O[C@H]([C@@H]([C@H]4O)O)O[C@@H]5[C@H](O[C@H]([C@@H]([C@H]5O)O)O)CO)CO)CO)CO)O)O)N[C@H]6C=C([C@H]([C@@H]([C@H]6O)O)O)CO; bioactivity: inhibitor; database ids pubchem:102453870
- acarviostatin II03: C56H94N2O40, 1434.5383 Da; SMILES C[C@@H]1[C@H]([C@@H]([C@H]([C@H](O1)O[C@@H]2[C@H](O[C@@H]([C@@H]([C@H]2O)O)O[C@H]3[C@@H]([C@H]([C@H](C=C3CO)N[C@@H]4[C@H](O[C@@H]([C@@H]([C@H]4O)O)O[C@@H]5[C@H](O[C@@H]([C@@H]([C@H]5O)O)O[C@@H]6[C@H](O[C@H]([C@@H]([C@H]6O)O)O[C@@H]7[C@H](O[C@H]([C@@H]([C@H]7O)O)O[C@@H]8[C@H](O[C@H]([C@@H]([C@H]8O)O)O)CO)CO)CO)CO)C)O)O)CO)O)O)N[C@H]9C=C([C@H]([C@@H]([C@H]9O)O)O)CO; bioactivity: inhibitor; database ids pubchem:102453871
- acarviostatin III03: C75H125N3O52, 1899.7229 Da; SMILES C[C@@H]1[C@@H](N[C@H]2C=C(CO)[C@@H](O)[C@H](O)[C@H]2O)[C@H](O)[C@@H](O)[C@@H](O[C@@H]3[C@@H](CO)O[C@H](O[C@H]4[C@H](O)[C@@H](O)[C@@H](N[C@@H]5[C@@H](C)O[C@H](O[C@@H]6[C@@H](CO)O[C@H](O[C@H]7[C@H](O)[C@@H](O)[C@@H](N[C@@H]8[C@@H](C)O[C@H](O[C@@H]9[C@@H](CO)O[C@H](O[C@@H]%10[C@@H](CO)O[C@@H](O[C@@H]%11[C@@H](CO)O[C@@H](O[C@@H]%12[C@@H](CO)O[C@@H](O)[C@H](O)[C@H]%12O)[C@H](O)[C@H]%11O)[C@H](O)[C@H]%10O)[C@H](O)[C@H]9O)[C@H](O)[C@H]8O)C=C7CO)[C@H](O)[C@H]6O)[C@H](O)[C@H]5O)C=C4CO)[C@H](O)[C@H]3O)O1; bioactivity: inhibitor
- acarviostatin IV03: C94H156N4O64, 2364.9075 Da; SMILES C[C@@H]1[C@@H](N[C@H]2C=C(CO)[C@@H](O)[C@H](O)[C@H]2O)[C@H](O)[C@@H](O)[C@@H](O[C@@H]3[C@@H](CO)O[C@H](O[C@H]4[C@H](O)[C@@H](O)[C@@H](N[C@@H]5[C@@H](C)O[C@H](O[C@@H]6[C@@H](CO)O[C@H](O[C@H]7[C@H](O)[C@@H](O)[C@@H](N[C@@H]8[C@@H](C)O[C@H](O[C@@H]9[C@@H](CO)O[C@H](O[C@H]%10[C@H](O)[C@@H](O)[C@@H](N[C@@H]%11[C@@H](C)O[C@H](O[C@@H]%12[C@@H](CO)O[C@H](O[C@@H]%13[C@@H](CO)O[C@@H](O[C@@H]%14[C@@H](CO)O[C@@H](O[C@@H]%15[C@@H](CO)O[C@@H](O)[C@H](O)[C@H]%15O)[C@H](O)[C@H]%14O)[C@H](O)[C@H]%13O)[C@H](O)[C@H]%12O)[C@H](O)[C@H]%11O)C=C%10CO)[C@H](O)[C@H]9O)[C@H](O)[C@H]8O)C=C7CO)[C@H](O)[C@H]6O)[C@H](O)[C@H]5O)C=C4CO)[C@H](O)[C@H]3O)O1; bioactivity: inhibitor

Genes, in cluster order
- scatZ2 (SMCF_976, EHN79423.1; 1619 aa, - strand): alpha-amylase ScatZ2. predicted role: biosynthetic, additional; domains Alpha-amylase, Alpha-amylase_C, CBM_48
- scatZ1 (SMCF_977, EHN79424.1; 1042 aa, - strand): alpha-amylase ScatZ1. predicted role: biosynthetic, additional; domains Alpha-amylase, Alpha-amylase_C
- scatE2 (SMCF_978, EHN79425.1; 565 aa, - strand): alpha-amylase ScatE2. predicted role: biosynthetic, additional; domains Alpha-amylase, Alpha-amylase_C
- scarC2 (SMCF_979, EHN79426.1; 355 aa, - strand): lacI/galR-like protein ScarC2. predicted role: regulatory
- scatE1 (SMCF_980, EHN79427.1; 553 aa, - strand): alpha-glucosidase ScatE1. predicted role: biosynthetic, additional; domains Alpha-amylase
- scatG (SMCF_981, EHN79428.1; 301 aa, - strand): ABC transporter membrane protein ScatG. predicted role: transport
- scatF (SMCF_982, EHN79429.1; 335 aa, - strand): ABC transporter membrane protein ScatF. predicted role: transport
- scatH (SMCF_983, EHN79430.1; 424 aa, - strand): acarbose/maltose-binding protein ScatH. predicted role: biosynthetic, additional
- scarC1 (SMCF_984, EHN79453.1; 342 aa, + strand): HTH-type malR-like transcriptional regulator ScarC1. predicted role: regulatory
- scatB (SMCF_985, EHN79431.1; 325 aa, - strand): dTDP-glucose 4,6-dehydratase ScatB. predicted role: biosynthetic, additional; domain order NAD_binding_4
- scatA (SMCF_986, EHN79432.1; 357 aa, - strand): dTDP-glucose synthase ScatA. predicted role: biosynthetic, additional; domains NTP_transf_3
- scatV (SMCF_987, EHN79454.1; 432 aa, + strand): dTDP-4-keto-6-deoxy-glucose 4-aminotransferase ScatV. predicted role: biosynthetic, additional; domain order Aminotran_3
- scatW (SMCF_988, EHN79455.1; 341 aa, + strand): ABC transporter ATP-binding protein ScatW. predicted role: transport
- scatX (SMCF_989, EHN79456.1; 274 aa, + strand): ABC transporter permease protein ScatX
- scatY (SMCF_990, EHN79457.1; 268 aa, + strand): ABC transporter permease protein ScatY
- scatU (SMCF_991, EHN79458.1; 487 aa, + strand): putative kinase (1-epi-valienol-7-phosphate-1-kinase) ScatU
- scatS (SMCF_992, EHN79459.1; 691 aa, + strand): glycosyltransferase ScatS
- scatR (SMCF_993, EHN79460.1; 354 aa, + strand): putative 1-epi-valienol-1,7-bisphosphate-1-adenylyltransferase ScatR. predicted role: biosynthetic, additional
- scatK (SMCF_994, EHN79461.1; 308 aa, + strand): acarbose-7-kinase ScatK. predicted role: biosynthetic, additional
- scatI (SMCF_995, EHN79462.1; 1027 aa, + strand): putative glycosyltransferase ScatI. predicted role: biosynthetic, additional
- scatQ (SMCF_996, EHN79463.1; 702 aa, + strand): putative acarbose 4-alpha-glucanotransferase ScatQ
- scatC (SMCF_997, EHN79464.1; 393 aa, + strand): 2-epi-5-epi-valiolone synthase ScatC. predicted role: biosynthetic, additional; domains DHQ_synthase
- scatJ (SMCF_998, EHN79465.1; 138 aa, + strand): ScatJ protein
- scatM (SMCF_999, EHN79466.1; 350 aa, + strand): C7-cyclitol-7-kinase ScatM. predicted role: other
- scatO (SMCF_1000, EHN79433.1; 324 aa, + strand): putative 2-epi-5-epi-valiolone dehydratase/epimerase ScatO. predicted role: biosynthetic, additional; domains RmlD_sub_bind, DAO
- scatT (SMCF_1001, EHN79411.1; 464 aa, - strand): beta-lactamase ScatT. predicted role: biosynthetic, additional
- scaim (SMCF_1002, EHN79434.1; 112 aa, + strand): alpha-amylase inhibitor Scaim

References: PMID 22691180